Candidate Homo sapiens genes, from OCR of the figure and alias matching: TLR4, TLR3, TLR5, MYD88, NOD1, NOD2, TRAF6, IRF3

Caption: Most TLRs except for TLR3 induce NF-κB activation through the MyD88 pathway. TLR3 exclusively induces IRF3 activation through the TRIF pathway. The TRIF pathway is shared by TLR4 and TLR5. NOD1 and NOD2 also activate NF-κB via the RICK pathway. All TLRs and NODs also induce activate MAP-kinases.
Paper: The Role of Pattern Recognition Receptors in Intestinal Inflammation. Masayuki Fukata, et al. Mucosal Immunol. ;6(3):451-463. PMC3730813, F2
Pathway figure: Pattern Recognition Receptors in Intestinal Inflammation
